Regulated entity: G0/G1_transition
Type: phenotype
Organism: Homo sapiens
Identifier: SIGNOR-PH219

Curated causal relations that act on it:
- CyclinC/CDK3 (complex: CCNC, CDK3) up-regulates G0/G1_transition (phenotype) (indirect).
  Evidence (PMID 37104883): Among them, CDK3 is critically important because it triggers the transitions of G0 to G1 and G1 to S phase through binding to cyclin C and cyclin E1, respectively.
- CyclinD/CDK4 (complex: CDK4, CCND1) up-regulates G0/G1_transition (phenotype) (indirect).
  Evidence (PMID 12640120): Transition through this point requires cdk6/4-cyclin D, since inhibition with TAT-p16INK4A during the first 3 to 5 h prevents cell cycle entry and maintains both naive and memory T cells in G0.
- CyclinD1/CDK6 (complex: CCND1, CDK6) up-regulates G0/G1_transition (phenotype) (indirect).
  Evidence (PMID 12640120): Transition through this point requires cdk6/4-cyclin D, since inhibition with TAT-p16INK4A during the first 3 to 5 h prevents cell cycle entry and maintains both naive and memory T cells in G0.